Glycan: (Gal)2 (GlcNAc)1 (LFuc)1
KEGG glycan G03270

## Properties
Mass: 691.6
Composition: (Gal)2 (GlcNAc)1 (LFuc)1

## Classification
Glycan epitopes [br08111.html]

## Cross-references
CCSD
GlyTouCan: G43391VM
JCGGDB: JCGG-STR010072
